An enzyme

## Reaction
ATP + cellobiose = ADP + 6-phospho-beta-D-glucosyl-(1->4)-D-glucose

## Reactions in KEGG
ATP + Cellobiose <=> ADP + G10518 (R06176)
ATP + Cellobiose <=> ADP + 6-Phospho-beta-D-glucosyl-(1,4)-D-glucose (R01441)

## Substrates
ATP; cellobiose

## Products
ADP; 6-phospho-beta-D-glucosyl-(1,4)-D-glucose

This enzyme is beta-glucoside kinase.
EC 2.7.1.85
Class: Transferases > Transferring phosphorus-containing groups > Phosphotransferases with an alcohol group as acceptor
Systematic name: ATP:cellobiose 6-phosphotransferase
Also called: beta-D-glucoside kinase (phosphorylating)

## Comment
Phosphorylates a number of beta-D-glucosides; GTP, CTP, ITP and UTP can also act as donors.

## Orthologs
beta-glucoside kinase (bglK, K18673)

## History
EC 2.7.1.85 created 1976

## References
Palmer RE and Anderson RL. Cellobiose metabolism in Aerobacter aerogenes. II. Phosphorylation of cellobiose with adenosine 5'-triphosphate by a  -glucoside kinase. J Biol Chem 247:3415-9 (1972) PMID:5030625
